Signed pathway graph from Reactome. Organism: Homo sapiens.

- NR-MED1 Coactivator Complex is a complex of MED1

Genes (1): MED1

Pathway: Nuclear Receptor transcription pathway